PPARA: innate immunity interactions
Curated in InnateDB. Organism: Homo sapiens.

KLF5 interacts with PPARA (physical association; PPARA dna). chromatin immunoprecipitation assay, hepatocyte, hepatoma cell line, PMID 25686501
KLF6 interacts with PPARA (physical association; PPARA dna). chromatin immunoprecipitation assay, hepatocyte, hepatoma cell line, PMID 25686501
KLF9 interacts with PPARA (physical association; PPARA dna). chromatin immunoprecipitation assay, hepatocyte, hepatoma cell line, PMID 25686501
PPARA interacts with BRS3 (physical association; BRS3 dna). unspecified method, PMID 17355223; electrophoretic mobility supershift assay, epithelial cell of lung, lung, PMID 17355223; chromatin immunoprecipitation assay, epithelial cell of lung, lung, PMID 17355223
PPARA physically interacts with MED1 (physical interaction). pull down, PMID 10891484